Organism: Saccharomyces cerevisiae S288C
EC: 3.6.5.2
General function: small GTPase mediated signal transduction
Specific function: Involved in development of cell polarity during the cell division cycle, and essential for bud emergence. Affects signaling in the pheromone-response pathway through the STE20 protein kinase. Negatively regulated by the GTPase-activating proteins RGA1, BEM3, and BEM4.

Gene Ontology:
Function: conjugation with cellular fusion; cell cycle; positive regulation of pseudohyphal growth; pheromone-dependent signal transduction involved in conjugation with cellular fusion; fungal-type vacuole membrane; cellular bud neck; nuclear membrane; GTP binding; septin ring; GTPase activity; budding cell apical bud growth; cellular bud tip; incipient cellular bud site; budding cell isotropic bud growth; mating projection tip; establishment of cell polarity; regulation of exocyst localization; positive regulation of exocytosis; regulation of vacuole fusion, non-autophagic; regulation of cell morphogenesis; small GTPase mediated signal transduction; regulation of initiation of mating projection growth; invasive growth in response to glucose limitation; plasma membrane; regulation of exit from mitosis; septin ring organization

Protein: Cell division control protein 42 (CDC42, YLR229C, UniProt P19073); also called Suppressor of RHO3 protein 2